EC 2.7.1.119: hygromycin-B 7''-O-kinase (BRENDA)
Reaction: ATP + hygromycin B = ADP + 7''-O-phosphohygromycin B
Class: Transferases > Transferring phosphorus-containing groups > Phosphotransferases with an alcohol group as acceptor
Synonyms: HPH, HPT, hygromycin B phosphotransferase, hygromycin phosphotransferase, phosphotransferase, hygromycin B

Protein:
- Streptomyces hygroscopicus, Streptomyces sp. [Zalacain 1987, Pardo 1985, Li 2016]
- hyg (P09979) (gene hyg); Streptomyces hygroscopicus [Sugimoto 2013]

Natural substrates and products:
- ATP + hygromycin B -> ADP + 7''-O-phosphohygromycin B; Streptomyces hygroscopicus [Sugimoto 2013]
- ATP + hygromycin B -> ADP + 7''-O-phosphohygromycin B (resistance to hygromycin B also occurs in Escherichia coli, where a plasmid encodes a hygromycin B phosphotransferase activity that produces 4-phosphoryl-hygromycin B); Streptomyces hygroscopicus [Pardo 1985]
- ATP + hygromycin B -> ADP + 7''-O-phosphohygromycin B (responsible for resistance against hygromycin B, an aminocyclitol antibiotic); Streptomyces hygroscopicus [Zalacain 1987]

Substrates and products:
- ATP + hygromycin B -> ADP + 7''-O-phosphohygromycin B; Streptomyces hygroscopicus [Zalacain 1987, Pardo 1985]

Cofactors:
- ATP; Streptomyces hygroscopicus [Sugimoto 2013]

Metals and ions:
- Mg2+; Streptomyces hygroscopicus [Pardo 1985]
- Mg2+ (required); Streptomyces hygroscopicus [Sugimoto 2013]
- Mg2+ (requirement, optimal activity at 0.1 mM); Streptomyces hygroscopicus [Zalacain 1987]

Inhibitors (-):
- hygromycin B (above 0.01 mM, substrate inhibition); Streptomyces hygroscopicus [Zalacain 1987, Pardo 1985]
- hygromycin B (substrate inhibition); Streptomyces hygroscopicus [Sugimoto 2013]

Ki:
- 0.61 mM for hygromycin B (pH 7.5, 45°C, recombinant wild-type enzyme YG); Streptomyces hygroscopicus [Sugimoto 2013]
- 1.27 mM for hygromycin B (pH 7.5, 45°C, recombinant mutant enzyme HYG10); Streptomyces hygroscopicus [Sugimoto 2013]

KM:
- 0.00056 mM for hygromycin B; Streptomyces hygroscopicus [Zalacain 1987]
- 0.0015 mM for hygromycin B (pH 7.5, 30°C); Streptomyces hygroscopicus [Pardo 1985]
- 0.0167 mM for hygromycin B (pH 7.5, 45°C, recombinant wild-type enzyme YG); Streptomyces hygroscopicus [Sugimoto 2013]
- 0.03 mM for hygromycin B (pH 7.5, 45°C, recombinant mutant enzyme HYG10); Streptomyces hygroscopicus [Sugimoto 2013]
- 0.0364 mM for ATP; Streptomyces hygroscopicus [Zalacain 1987]
- 0.0423 mM for ATP (pH 7.5, 45°C, recombinant wild-type enzyme YG); Streptomyces hygroscopicus [Sugimoto 2013]
- 0.076 mM for ATP (pH 7.5, 30°C); Streptomyces hygroscopicus [Pardo 1985]
- 0.0822 mM for ATP (pH 7.5, 45°C, recombinant mutant enzyme HYG10); Streptomyces hygroscopicus [Sugimoto 2013]

kcat:
- 2.5 s-1 for ATP (pH 7.5, 45°C, recombinant wild-type enzyme YG); Streptomyces hygroscopicus [Sugimoto 2013]
- 5.6 s-1 for ATP (pH 7.5, 45°C, recombinant mutant enzyme HYG10); Streptomyces hygroscopicus [Sugimoto 2013]
- 6.4 s-1 for hygromycin B (pH 7.5, 45°C, recombinant wild-type enzyme YG); Streptomyces hygroscopicus [Sugimoto 2013]
- 8 s-1 for hygromycin B (pH 7.5, 45°C, recombinant mutant enzyme HYG10); Streptomyces hygroscopicus [Sugimoto 2013]

kcat/KM:
- 267 mM-1 s-1 for hygromycin B (pH 7.5, 45°C, recombinant mutant enzyme HYG10); Streptomyces hygroscopicus [Sugimoto 2013]
- 383 mM-1 s-1 for hygromycin B (pH 7.5, 45°C, recombinant wild-type enzyme YG); Streptomyces hygroscopicus [Sugimoto 2013]
- 59.1 mM-1 s-1 for ATP (pH 7.5, 45°C, recombinant wild-type enzyme YG); Streptomyces hygroscopicus [Sugimoto 2013]
- 68.1 mM-1 s-1 for ATP (pH 7.5, 45°C, recombinant mutant enzyme HYG10); Streptomyces hygroscopicus [Sugimoto 2013]

Specific activity:
- 0.0003 µmol/min/mg; Streptomyces hygroscopicus [Pardo 1985]
- 0.5 µmol/min/mg; Streptomyces hygroscopicus [Zalacain 1987]

Localisation:
- cytosol; Streptomyces hygroscopicus [Zalacain 1987]

Variants:
- L79F/S83L/G189R/E237K/S252P/D285N/L290M (random mutagenesis, mutant HYG10 contains seven substitutions and a duplication, it is thermostabilized compared to the wild-type enzyme, three-dimensional structure analysis, overview. Substitutions G189R, E237K, and D285N are located at the protein surface. The mutant shows altered kinetics at 45°C compared to the wild-type enzyme); Streptomyces hygroscopicus [Sugimoto 2013]
- use the hygromycin phosphotransferase gene (hpt) as a selective marker gene for tracking plastid transformation in rice. A site-specific transformation vector of rice plastid, pCTE04, is constructed for dicistronic expression of the hygromycin phosphotransferase (hpt) and enhanced green fluorescent protein genes (EGFP). Transplastomic rice plants successfully grow up after a gradual selection of hygromycin resistance. Integration of the dicistronic expression cassette into the intergenic region trnI-trnA of plastid genome is verified by Southern blotting analysis. Transplastomic expression of the hpt and EGFP genes is identified by RT-PCR. The stable expression of dicistronic cassette in the rice is confirmed by confocal microscopy; Streptomyces sp. [Li 2016]

Subunits:
- x * 37980, wild-type enzyme, sequence calculation, x * 38348, enzyme mutant HYG10, sequence calculation; Streptomyces hygroscopicus [Sugimoto 2013]
- monomer (1 * 41000, SDS-PAGE); Streptomyces hygroscopicus [Zalacain 1987]

Molecular weight:
- 37980 Da; Streptomyces hygroscopicus [Sugimoto 2013]
- 41000 Da (1 * 41000, SDS-PAGE); Streptomyces hygroscopicus [Zalacain 1987]
- 42000 Da (gel filtration); Streptomyces hygroscopicus [Pardo 1985]

pH optimum:
- 7.5; Streptomyces hygroscopicus [Zalacain 1987]
- 7.5 (assay at); Streptomyces hygroscopicus [Sugimoto 2013]

pH range:
- 6.6-8.5 (pH 6.6: about 40% of maximal activity, pH 8.5: about 65% of maximal activity); Streptomyces hygroscopicus [Zalacain 1987]

Temperature optimum:
- 30-45 °C (assay at); Streptomyces hygroscopicus [Sugimoto 2013]

Thermal stability:
- 35 °C (T1/2 of wild-type enzyme HYG); Streptomyces hygroscopicus [Sugimoto 2013]
- 48-74 °C (T1/2 of mutant enzyme HYG10, Tmax is 74°C); Streptomyces hygroscopicus [Sugimoto 2013]

Stability:
- glycerol and bovine serum albumin stabilize; Streptomyces hygroscopicus [Zalacain 1987]

Storage:
- -20°C, in 50% v/v glycerol and 0.1% bovine serum albumin, stable for up to 6 months; Streptomyces hygroscopicus [Zalacain 1987]

Cloning:
- gene hyg, subcloning in Escherichia coli strain JM109, recombinant expression of His6-tagged enzyme in Escherichia coli strain BL21(DE3), recombinant enzyme expression from plasmid pT8S-P31 in Thermus thermophilus strain B27 TH104 providing hygromycin B resistance up to 60°C, while recombinant expression of a mutant variant HYG10, containing seven substitutions and a duplication, provides HgB resistance up to 74°C; Streptomyces hygroscopicus [Sugimoto 2013]
- recombinant gene expression in transgenic Oryza sativa from site-specific transformation vector of rice plastid, pCTE04; Streptomyces sp. [Li 2016]

Purification:
- partial; Streptomyces hygroscopicus [Pardo 1985]
- recombinant His6-tagged enzyme fom Escherichia coli strain BL21(DE3) by nickel affinity and anion exchange chromatography, and gel filtration; Streptomyces hygroscopicus [Sugimoto 2013]

Application:
- biotechnology use the hygromycin phosphotransferase gene (hpt) as a selective marker gene for tracking plastid transformation in rice (Oryza sativa); Streptomyces sp. [Li 2016]
- molecular biology use the hygromycin phosphotransferase gene (hpt) as a selective marker gene for tracking plastid transformation in rice (Oryza sativa); Streptomyces sp. [Li 2016]

Names used:
- hygromycin B phosphotransferase; Streptomyces hygroscopicus [Sugimoto 2013]
- hygromycin phosphotransferase; Streptomyces sp. [Li 2016]

References:
[Zalacain 1987] Zalacain, M.; Pardo, J.M.; Jimenez, A. Purification and characterization of a hygromycin B phosphotransferase from Streptomyces hygroscopicus (1987), Eur. J. Biochem., 162, 419-422.
[Pardo 1985] Pardo, J.M.; Malpartida, F.; Rico, M.; Jimenez, A. Biochemical basis of resistance to hygromycin B in Streptomyces hygroscopicus - the producing organism (1985), J. Gen. Microbiol., 131, 1289-1298.
[Sugimoto 2013] Sugimoto, N.; Takakura, Y.; Shiraki, K.; Honda, S.; Takaya, N.; Hoshino, T.; Nakamura, A. Directed evolution for thermostabilization of a hygromycin B phosphotransferase from Streptomyces hygroscopicus (2013), Biosci. Biotechnol. Biochem., 77, 2234-2241.
[Li 2016] Li, D.; Tang, N.; Liu, M.; Shen, C.; Hu, Y.; Xia, Y.; Cao, M. Using hygromycin phosphotransferase and enhanced green fluorescent protein genes for tracking plastid transformation in rice (Oryza sativa L.) via gold particle bombardment (2016), Nanosci. Nanotechnol. Lett., 8, 409-417 .